Kluyveromyces_marxianus-GEM: Phosphonate and phosphinate metabolism
Organism: Kluyveromyces marxianus
1 reaction and 1 gene.

1. CMP-2-aminoethylphosphonate:1,2-diacylglycerol ethanolaminephosphotransferase (r_0847), EC 2.7.8.1
   CMP-2-aminoethylphosphonate + diglyceride → CMP + diacylglyceryl-2-aminoethylphosphonate + H+  (cytoplasm)
   Genes: CPT1
   KEGG R04920